MNXR193200: reaction in the MetaNetX namespace

Reaction: aldehydo-L-arabinuronate + dihydroxyacetone phosphate = L-glycero-L-galacto-octuluronate-1-phosphate
Mass and charge balanced.

The same reaction in each source database:
- MetaCyc RXN-21532: L-glycero-L-galacto-octuluronate-1-phosphate <=> glycerone phosphate + aldehydo-L-arabinuronate
